SNR128 (SGD:S000006508)
Organism: Saccharomyces cerevisiae S288C
Type: Gene Ontology causal activity model

Annotated activities:
- SNR128 acts in maturation of SSU-rRNA from tricistronic rRNA transcript (SSU-rRNA, 5.8S rRNA, LSU-rRNA) [genetic interaction: PMID 7557394]
- SNR128 acts in rRNA methylation [sequence similarity: PMID 8674114]
- SNR128 has rRNA 2'-O-ribose methylation guide activity [sequence similarity: PMID 8674114]
- SNR128 has rRNA binding [mutant phenotype: PMID 7557394]
Other statements:
- SNR128 (located in cytoplasm) [direct assay: PMID 22266655]
- SNR128 (located in nucleolus) [direct assay: PMID 2850487]
- SNR128 (part of box C/D methylation guide snoRNP complex) [physical interaction: PMID 10733567]
- maturation of SSU-rRNA from tricistronic rRNA transcript (SSU-rRNA, 5.8S rRNA, LSU-rRNA)